MetaCyc pathway: L-glutamate biosynthesis I

1 reaction in ModelSEED biochemistry, ordered through shared intermediates.

1. rxn00085 | L-Glutamate:NADP+ oxidoreductase (transaminating) | NADP + 2 L-Glutamate <=> NADPH + 2-Oxoglutarate + L-Glutamine + H+ | EC 1.4.1.13; dG'0 11.6 +/- 1.6 kcal/mol (dGPredictor)

Classes: L-glutamine Degradation; Ammonia Assimilation; L-glutamate Biosynthesis; L-glutamine Biosynthesis; Nitrogen Compound Metabolism; Proteinogenic Amino Acid Biosynthesis; Inorganic Nutrient Metabolism; Amino Acid Biosynthesis; Proteinogenic Amino Acid Degradation; Amino Acid Degradation; Metabolic Clusters; Degradation/Utilization/Assimilation

Contained in: ammonia assimilation cycle III; L-glutamate and L-glutamine biosynthesis